Organism: Escherichia coli K-12
EC: 1.7.99.1

## Reactions catalysed
Hydroxylamine + cytochrome c nitrite reductase <=> Ammonia + Water + cytochrome c nitrite reductase

## Function
Involved in oxidoreductase activity, acting on other nitrogenous compounds as donors. Catalyzes the reduction of hydroxylamine to form NH(3) and H(2)O. Is also able to reduce hydroxylamine analogs such as methylhydroxylamine and hydroxyquinone. Might have a role as a scavenger of potentially toxic by-products of nitrate metabolism.

Enzyme or complex: hydroxylamine reductase (Hydroxylamine reductase, hcp, UniProt P75825)